Automatic matches of the figure's words to Homo sapiens gene names (unchecked): G0S2, HILPDA, PLIN1, TG, PPARG
Automatic matches of the figure's words to Mus musculus gene names (unchecked): G0s2, Hilpda, Plin1, Tg, ac, Pparg, fa

Caption: Overview of the canonical lipolysis pathway in adipocytes. (A) In the basal status, PLIN1 sequesters CGI-58, the co-activator of ATGL, limiting its function. This, together with the fact that ATGL can be further inhibited through direct interaction with G0S2 and FSP27, leads to a low TG hydrolysis rate. (B) In stimulated lipolysis, norepinephrine, secreted by sympathetic nerves innervating the adipose tissue, binds to β adrenergic receptors and activates AC. Consequently, there is an increase in the cytosolic levels of cAMP, which stimulates PKA, a kinase that phosphorylates PLIN1 and HSL. The phosphorylation of PLIN1 results in the release of CGI-58, which can then bind to ATGL, promoting the hydrolysis of TGs into DGs. In addition, upon phosphorylation of HSL, this lipase relocates to the lipid droplet surface where it can interact with PLIN1 and degrades DGs into MGs, which are further processed by MGL. Finally, the fatty acids generated in each lipolytic step, and their derivatives, can act as signaling ligands or as precursors for ligands of PPARα/γ and stimulate the expression of genes involved in energy homeostasis. AC, adenylyl cyclase; AR, adrenergic receptor; ATGL, adipose triglyceride lipase; ATP, adenosine triphosphate; cAMP, cyclic adenosine monophosphate; CGI-58, comparative gene identification 58; DG, diglyceride; FFA, free fatty acid; FABP, fatty acid-binding protein; FSP27, fat specific protein 27; G0S2, G0/S2 switch protein 2; HILPDA, hypoxia-induced lipid droplet-associated protein; HSL, hormone-sensitive lipase; MG, monoglyceride; MGL, monoglyceride lipase; NE, norepinephrine; PKA, protein kinase A; PLIN1, perilipin 1; PPAR, peroxisome proliferator-activated receptor; TG, triglyceride.
Paper: The Molecular Brakes of Adipose Tissue Lipolysis. Yongguo Li, et al. Front Physiol. 2022;13:826314. PMC8907745, F1
Pathway figure: Molecular Brakes of Adipose Tissue Lipolysis
